The role of FoxO1 in oxidative stress-induced apoptosis in mouse granulosa cells
Involvement of the Up-regulated FoxO1 Expression in Follicular Granulosa Cell Apoptosis Induced by Oxidative Stress. Ming Shen, et al. J Biol Chem. 2012 Jul 27;287(31):25727-25740. PMC3406661, FIGURE 8

A model of the role of FoxO1 in oxidative stress-induced apoptosis in mouse granulosa cells. When ROS is generated either by endogenous sources like aerobic metabolism and ischemia or by environmental stress like ionizing radiation and UV light, the excessive ROS accumulation results in oxidative stress in the cells. As a pivotal sensor of intracellular ROS, FoxO1 function is enhanced by both FoxO1 expression up-regulation and nuclear translocation, therefore activating the transcription of FoxO1 target genes, including either proapoptosis or stress-resistant genes. The proapoptotic genes transfer the stress signal through mitochondrial pathway and finally initiate caspase-3 activity and cell apoptosis. But the oxidative stress-resistant genes serve to reduce the cellular ROS level, which may provide negative feedback to balance the FoxO1 expression during oxidative stress. Independently, insulin signaling can reduce the FoxO1 function via the PKB/AKT pathway phosphorylating FoxO1 and prohibiting the FoxO1 nuclear localization, thereby protecting granulosa cells from oxidative stress-induced apoptosis.

Possible Homo sapiens genes, matched automatically to the figure's text: AKT3, GPX6, GPX8, FASLG, FOXO1, AKT1, AKT2, GPX3, GPX7, GPX5, GPX1, TNFSF10, GPX4, GPX2, BCL2L11
